EC 3.6.1 (BRENDA)
BRENDA pathways: d-mannose degradation; oxidative phosphorylation; purine metabolism; pyrimidine metabolism
KEGG pathways: Biosynthesis of secondary metabolites; Folate biosynthesis; Fructose and mannose metabolism; Purine metabolism; Pyrimidine metabolism; Starch and sucrose metabolism; Thiamine metabolism
MetaCyc pathways: 6-hydroxymethyl-dihydropterin diphosphate biosynthesis I; 6-hydroxymethyl-dihydropterin diphosphate biosynthesis II (Methanocaldococcus); 6-hydroxymethyl-dihydropterin diphosphate biosynthesis III (Chlamydia); 8-oxo-(d)GTP detoxification I; ATP biosynthesis; CMP-diacetamido-8-epilegionaminic acid biosynthesis; FR-900098 and FR-33289 antibiotics biosynthesis; dZTP biosynthesis; fosfomycin biosynthesis; mono-trans, poly-cis decaprenyl phosphate biosynthesis; prenylated FMNH2 biosynthesis; pyrimidine deoxyribonucleotides dephosphorylation; tunicamycin biosynthesis